2-butenal
Mus musculus, Comparative Toxicogenomics Database, MeSH C012796

2-butenal results in increased activity of protein:
- Slc2a1 (PMID 20955755)
- Trpa1 (PMID 18568077)

2-butenal results in increased secretion of protein:
- Alb (PMID 32634517)

Interactions in context:
- [2-butenal co-treated with Glucose deficiency] results in decreased activity of SLC2A1 protein (PMID 20955755)

Effects on cell and tissue processes:
- 2-butenal results in decreased cellular metabolic process, in Hepatocytes, Cells, Cultured (PMID 31166132)
- 2-butenal results in decreased cholesterol homeostasis, in Plasma (PMID 32634517)
- 2-butenal results in increased negative regulation of blood pressure, in Cardiovascular System (PMID 32634517)
- 2-butenal affects platelet aggregation, in Plasma (PMID 32634517)
- 2-butenal results in increased positive regulation of cell population proliferation, in Blood, Hematopoietic Stem Cells (PMID 32634517)
- 2-butenal results in increased positive regulation of heart rate, in Heart (PMID 32634517)
- 2-butenal promotes the reaction [Acetylcholine inhibits the reaction [Phenylephrine results in increased positive regulation of vasoconstriction]], in Aorta, Thoracic (PMID 32634517)
- TRPA1 gene mutant form inhibits the reaction [2-butenal promotes the reaction [Acetylcholine inhibits the reaction [Phenylephrine results in increased positive regulation of vasoconstriction]]], in Aorta, Thoracic (PMID 32634517)
- [2-butenal inhibits the reaction [Phenylephrine results in increased vasoconstriction]] which affects regulation of vasoconstriction, in Mesenteric Artery, Superior (PMID 32320793)
- 2-butenal results in increased response to acetylcholine, in Aorta, Thoracic (PMID 32634517)
- TRPA1 gene mutant form inhibits the reaction [2-butenal results in increased response to acetylcholine], in Aorta, Thoracic (PMID 32634517)
- [2-butenal co-treated with NG-Nitroarginine Methyl Ester] results in increased response to chemical, in Aorta, Thoracic (PMID 32634517)
- [[2-butenal co-treated with NG-Nitroarginine Methyl Ester] results in increased response to chemical] which results in increased susceptibility to Acetylcholine, in Aorta, Thoracic (PMID 32634517)
- [[2-butenal co-treated with NG-Nitroarginine Methyl Ester] results in increased response to chemical] which results in increased susceptibility to Nitroprusside, in Aorta, Thoracic (PMID 32634517)
- 2-butenal results in decreased triglyceride homeostasis, in Plasma (PMID 32634517)
- 1H-(1,2,4)oxadiazolo(4,3-a)quinoxalin-1-one inhibits the reaction [2-butenal inhibits the reaction [Phenylephrine results in increased vasoconstriction]], in Mesenteric Artery, Superior (PMID 32320793)
- 2-butenal inhibits the reaction [Phenylephrine results in increased vasoconstriction], in Mesenteric Artery, Superior (PMID 32320793)
- 2-butenal inhibits the reaction [Phenylephrine results in increased vasoconstriction], in Aorta (PMID 32320793)
- A 967079 inhibits the reaction [2-butenal inhibits the reaction [Phenylephrine results in increased vasoconstriction]], in Mesenteric Artery, Superior (PMID 32320793)
- NG-Nitroarginine Methyl Ester inhibits the reaction [2-butenal inhibits the reaction [Phenylephrine results in increased vasoconstriction]], in Mesenteric Artery, Superior (PMID 32320793)
- Nicotine inhibits the reaction [2-butenal inhibits the reaction [Phenylephrine results in increased vasoconstriction]], in Mesenteric Artery, Superior (PMID 32320793)
- TRPA1 protein affects the reaction [A 967079 inhibits the reaction [2-butenal inhibits the reaction [Phenylephrine results in increased vasoconstriction]]], in Mesenteric Artery, Superior (PMID 32320793)
